Ankrah2021 - Genome scale metabolic model of Drosophila gut microbe Lactobacillus plantarum (BioModels MODEL2002040006): Glycolysis/gluconeogenesis
Organism: Lactiplantibacillus plantarum
13 reactions and 33 genes.

1. Phosphoglucomutase, EC 5.4.2.6, 5.4.2.2
   D-Glucose 1-phosphate ⇌ D-Glucose 6-phosphate  (cytoplasm)
   Genes: LpDm1_1250 or LpDm1_3076 or LpDm1_3029

2. Glucose-6-phosphate isomerase, EC 5.3.1.9
   D-Glucose 6-phosphate ⇌ D-Fructose 6-phosphate  (cytoplasm)
   Genes: LpDm1_2382

3. Glucose 6 phosphate isomerase, EC 5.3.1.9
   D-Glucose 6-phosphate ⇌ beta-D-Glucose 6-phosphate  (cytoplasm)
   Genes: LpDm1_2382

4. Fructose-bisphosphate aldolase, EC 4.1.2.13
   D-Fructose 1,6-bisphosphate ⇌ Dihydroxyacetone phosphate + Glyceraldehyde 3-phosphate  (cytoplasm)
   Genes: LpDm1_2130

5. Phosphoglycerate kinase, EC 2.7.2.3
   3-Phospho-D-glyceroyl phosphate + ADP ⇌ 3-Phospho-D-glycerate + ATP  (cytoplasm)
   Genes: LpDm1_1273

6. Phosphoglycerate mutase, EC 5.4.2.11
   3-Phospho-D-glycerate ⇌ D-Glycerate 2-phosphate  (cytoplasm)
   Genes: LpDm1_2234 or LpDm1_1608 or LpDm1_1607 or LpDm1_2743 or LpDm1_1499 or LpDm1_0562 or LpDm1_1824 or LpDm1_2509 or LpDm1_0854

7. Enolase, EC 4.2.1.11
   D-Glycerate 2-phosphate ⇌ H2O + Phosphoenolpyruvate  (cytoplasm)
   Genes: LpDm1_0170 or LpDm1_1974 or LpDm1_1275

8. Pyruvate kinase, EC 2.7.1.40
   ADP + H+ + Phosphoenolpyruvate → ATP + Pyruvate  (cytoplasm)
   Genes: LpDm1_0147

9. Alcohol dehydrogenase (ethanol), EC 1.1.1.1, 1.1.1.71, 1.2.1.10
   Ethanol + NAD+ ⇌ Acetaldehyde + H+ + NADH  (cytoplasm)
   Genes: LpDm1_2978 or LpDm1_2606 or LpDm1_2131 or LpDm1_2848 or LpDm1_1828

10. Aldehyde dehydrogenase (acetaldehyde, NAD), EC 1.2.1.3
   Acetaldehyde + H2O + NAD+ → Acetate + 2 H+ + NADH  (cytoplasm)
   Genes: LpDm1_3062

11. Aldose 1 epimerase, EC 5.1.3.3
   alpha-D galactose → D-Galactose  (cytoplasm)
   Genes: LpDm1_1051 or LpDm1_2788 or LpDm1_0775

12. PGGH, EC 3.2.1.86
   6-Phospho-beta-D-glucosyl-(1,4)-D-glucose + H2O → D-Glucose 6-phosphate + D-Glucose  (cytoplasm)
   Genes: LpDm1_2640 or LpDm1_0712 or LpDm1_0568 or LpDm1_0567 Closed in the default model.

13. Hexokinase (D-glucose:ATP), EC 2.7.1.2
   ATP + D-Glucose → ADP + D-Glucose 6-phosphate + H+  (cytoplasm)
   Genes: LpDm1_2929